RHEA:74467: a 1-O-alkyl-2-acyl-3-(beta-D-3-sulfogalactosyl)-sn-glycerol + H2O = a 1-O-alkyl-2-acyl-3-O-(beta-D-galactosyl)-sn-glycerol + sulfate + H(+)

Left side:
- a 1-O-alkyl-2-acyl-3-(beta-D-3-sulfogalactosyl)-sn-glycerol [1-alkyl-2-acyl-3-(3-O-sulfo-β-D-galactosyl)-sn-glycerol(1−)]: CHEBI:78429; formula C10H15O12SR2, charge -1; SMILES *OC[C@H](CO[C@@H]1O[C@H](CO)[C@H](O)[C@H](OS(=O)(=O)[O-])[C@H]1O)OC(*)=O
- H2O [water]: CHEBI:15377; formula H2O, charge 0; SMILES O
Right side:
- a 1-O-alkyl-2-acyl-3-O-(beta-D-galactosyl)-sn-glycerol [1-alkyl-2-acyl-3-(β-D-galactosyl)-sn-glycerol]: CHEBI:78428; formula C10H16O9R2, charge 0; SMILES *OC[C@H](CO[C@@H]1O[C@H](CO)[C@H](O)[C@H](O)[C@H]1O)OC(*)=O
- sulfate: CHEBI:16189; formula O4S, charge -2; SMILES O=S(=O)([O-])[O-]
- H(+) [hydron]: CHEBI:15378; formula H, charge 1; SMILES [H+]
Reaction SMILES (left to right): *OC[C@H](CO[C@@H]1O[C@H](CO)[C@H](O)[C@H](OS(=O)(=O)[O-])[C@H]1O)OC(*)=O.[H]O[H]>>*OC[C@H](CO[C@@H]1O[C@H](CO)[C@H](O)[C@H](O)[C@H]1O)OC(*)=O.O=S(=O)([O-])[O-].[H+]
Status: approved, chemically balanced.

Literature: PMID:938679, PMID:237979
